celastrol methyl ester
Rattus norvegicus, Comparative Toxicogenomics Database, MeSH C000718427

Interactions in context:
- celastrol methyl ester inhibits the reaction [Angiotensin II results in decreased expression of CPT1A mRNA] (PMID 37269933)
- PPARA protein promotes the reaction [celastrol methyl ester inhibits the reaction [Angiotensin II results in decreased expression of CPT1A mRNA]] (PMID 37269933)
- celastrol methyl ester inhibits the reaction [Angiotensin II results in decreased expression of ESRRA protein] (PMID 37269933)
- PPARA protein promotes the reaction [celastrol methyl ester inhibits the reaction [Angiotensin II results in decreased expression of ESRRA protein]] (PMID 37269933)
- celastrol methyl ester inhibits the reaction [Angiotensin II results in decreased expression of MYH6 mRNA alternative form] (PMID 37269933)
- celastrol methyl ester inhibits the reaction [Angiotensin II results in increased expression of NPPA mRNA] (PMID 37269933)
- celastrol methyl ester inhibits the reaction [Angiotensin II results in increased expression of NPPB mRNA] (PMID 37269933)
- celastrol methyl ester inhibits the reaction [Angiotensin II results in decreased expression of PDHA1 mRNA] (PMID 37269933)
- PPARA protein promotes the reaction [celastrol methyl ester inhibits the reaction [Angiotensin II results in decreased expression of PDHA1 mRNA]] (PMID 37269933)
- celastrol methyl ester inhibits the reaction [Angiotensin II results in increased expression of PFKM mRNA] (PMID 37269933)
- PPARA protein promotes the reaction [celastrol methyl ester inhibits the reaction [Angiotensin II results in increased expression of PFKM mRNA]] (PMID 37269933)
- PPARA protein promotes the reaction [celastrol methyl ester inhibits the reaction [Angiotensin II results in decreased expression of TFAM protein]] (PMID 37269933)
- celastrol methyl ester inhibits the reaction [Angiotensin II results in decreased expression of PPARGC1A protein] (PMID 37269933)
- celastrol methyl ester inhibits the reaction [Angiotensin II results in decreased expression of PPARGC1B protein] (PMID 37269933)
- celastrol methyl ester inhibits the reaction [Angiotensin II results in decreased expression of TFAM protein] (PMID 37269933)

Effects on cell and tissue processes:
- celastrol methyl ester inhibits the reaction [Angiotensin II results in increased positive regulation of cardiac muscle hypertrophy], in Myocytes, Cardiac (PMID 37269933)
- PPARA protein promotes the reaction [celastrol methyl ester inhibits the reaction [Angiotensin II results in increased positive regulation of cardiac muscle hypertrophy]], in Myocytes, Cardiac (PMID 37269933)
